Rif5 intermediate 1 (cpd46957) in ModelSEED biochemistry

formula C35H44NO12, charge -1, mass 671.74; SMILES C/C1=C/C=C/[C@H](C)[C@H](O)[C@@H](C)[C@@H](O)[C@@H](C)[C@H](O)[C@H](C)[C@@H](O)[C@@H](CO)/C(O)=C(/C)C(=O)c2c([O-])c(C)c(O)c3c2C(=O)C=C(NC1=O)C3=O; InChIKey FPUQBWFGMDYIKM-QXOOEWLVSA-M

MetaCyc CPD-21870

Formed in:
- O2 + 2 H+ + Rifamycin W + 2 Reduced-ferredoxins <=> H2O + 2 Oxidized-ferredoxins + Rif5 intermediate 1 (rxn59625)
Consumed in:
- O2 + 3 H+ + 2 Reduced-ferredoxins + Rif5 intermediate 1 <=> H2O + 2 Oxidized-ferredoxins + Rif5 intermediate 2 (rxn59781)